# alpha-Amino acid <=> 2-Oxo acid + Ammonia
KEGG reaction R06131

Equation:
alpha-Amino acid <=> 2-Oxo acid + Ammonia

Compounds:
Ammonia (C00014, NH3)
2-Oxo acid (C00161, C2HO3R)
alpha-Amino acid (C05167, C2H4NO2R)

Substrate-product pairs:
2-Oxo acid / alpha-Amino acid (RC00025)

Enzymes:
L-serine ammonia-lyase (EC 4.3.1.17)
D-serine ammonia-lyase (EC 4.3.1.18)
threonine ammonia-lyase (EC 4.3.1.19)
erythro-3-hydroxy-L-aspartate ammonia-lyase (EC 4.3.1.20)

Comment:
general reaction
